MNXR106862: N-acetyl-D-glucosamine:NAD+ 1-oxidoreductase

Reaction: NADH (MNXM10) + 2 H(+) (MNXM1) + N-acetyl-D-glucosaminate (MNXM2262) = NAD(+) (MNXM8) + N-acetyl-alpha-D-glucosamine (MNXM97255) + H2O (WATER)
Mass and charge balanced.
Compounds:
- NADH (MNXM10; chebi:57945), C21H27N7O14P2, charge -2, SMILES NC(=O)C1=CN([C@@H]2O[C@H](COP(=O)([O-])OP(=O)([O-])OC[C@H]3O[C@@H](N4C=NC5=C4N=CN=C5N)[C@H](O)[C@@H]3O)[C@@H](O)[C@H]2O)C=CC1
- H(+) (MNXM1; mnx:PROTON), H, charge 1, SMILES [H+]
- N-acetyl-D-glucosaminate (MNXM2262; chebi:38439), C8H14NO7, charge -1, SMILES CC(=O)N[C@@H](C(=O)[O-])[C@@H](O)[C@H](O)[C@H](O)CO
- NAD(+) (MNXM8; chebi:57540), C21H26N7O14P2, charge -1, SMILES NC(=O)C1=CC=C[N+]([C@@H]2O[C@H](COP(=O)([O-])OP(=O)([O-])OC[C@H]3O[C@@H](N4C=NC5=C4N=CN=C5N)[C@H](O)[C@@H]3O)[C@@H](O)[C@H]2O)=C1
- N-acetyl-alpha-D-glucosamine (MNXM97255; chebi:44278), C8H15NO6, charge 0, SMILES CC(=O)N[C@@H]1[C@@H](O)[C@H](O)[C@@H](CO)O[C@@H]1O
- H2O (WATER; mnx:WATER), H2O, charge 0, SMILES [H]O[H]
EC numbers: 1.1.1.240 (N-acetylhexosamine 1-dehydrogenase)

The same reaction in each source database:
- KEGG R01202 (N-acetyl-D-glucosamine:NAD+ 1-oxidoreductase): N-Acetyl-alpha-D-glucosamine + NAD+ + H2O <=> N-Acetyl-D-glucosaminate + NADH + H+
- MetaCyc N-ACETYLHEXOSAMINE-1-DEHYDROGENASE-RXN: N-acetyl-alpha-D-glucosamine + H2O + NAD+ = N-acetyl-D-glucosaminate + NADH + 2 H+
- Rhea 23144: N-acetyl-alpha-D-glucosamine + NAD(+) + H2O = N-acetyl-D-glucosaminate + NADH + 2 H(+)
- ModelSEED rxn20228 (N-acetylhexosamine dehydrogenase; N-ACETYLHEXOSAMINE-1-DEHYDROGENASE-RXN.c; N-acetyl-D-glucosamine:NAD+ 1-oxidoreductase; N-acetyl-D-hexosamine dehydrogenase; N-acetyl-D-hexosamine:NAD+ 1-oxidoreductase; N-acetylhexosamine 1-dehydrogenase): H2O + NAD + N-acetyl-alpha-D-glucosamine = NADH + 2 H+ + N-Acetyl-D-glucosaminate
